GSK 461364
Homo sapiens, Comparative Toxicogenomics Database, MeSH C561573

GSK 461364 results in decreased activity of protein:
- PLK1 (PMID 31751384)
